Curated chemical-gene interactions, Comparative Toxicogenomics Database
Organism: Homo sapiens

The compound results in decreased expression of protein:
- CCNE1, CDK2, CDK4, MIB1 (PMID 37346933)
- BCL2, NOS2 (PMID 28849234)
- DNM1L (PMID 36256535)

The compound results in decreased expression of mRNA:
- CCNE1, CDK2, CDK4 (PMID 37346933)

The compound results in increased expression of protein:
- BAX (PMID 36256535)
- CDKN1B (PMID 37346933)

The compound results in decreased activity of protein:
- CES2 (PMID 27702666)
- PTPN1 (PMID 16356713)

The compound results in decreased phosphorylation of protein:
- MAPK1, MAPK3 (PMID 36256535)

The compound results in increased activity of protein:
- CASP3 (PMID 28951363)

The compound results in increased cleavage of protein:
- CASP9 (PMID 28849234)

Interactions in context:
- DAPK1 protein affects the reaction [the compound results in increased expression of and results in increased cleavage of CASP3 protein] (PMID 37346933)
- [the compound co-treated with Temozolomide] results in increased expression of and results in increased cleavage of CASP3 protein (PMID 37346933)
- the compound results in increased expression of and results in increased cleavage of CASP3 protein (PMID 37346933)
- the compound results in increased expression of and results in decreased ubiquitination of CDKN1A protein (PMID 37346933)
- DAPK1 protein affects the reaction [the compound results in increased expression of and results in increased cleavage of PARP1 protein] (PMID 37346933)
- [the compound co-treated with Temozolomide] results in increased expression of DAPK1 protein (PMID 37346933)
- the compound inhibits the reaction [MIB1 protein results in increased ubiquitination of and results in increased degradation of and results in decreased expression of DAPK1 protein] (PMID 37346933)
- the compound results in decreased ubiquitination of and results in increased stability of and results in decreased degradation of and results in increased expression of DAPK1 protein (PMID 37346933)
- [the compound co-treated with Temozolomide] results in decreased expression of MIB1 protein (PMID 37346933)
- [the compound co-treated with Temozolomide] results in increased expression of and results in increased cleavage of PARP1 protein (PMID 37346933)
- the compound results in increased expression of and results in increased cleavage of PARP1 protein (PMID 37346933)

Effects on cell and tissue processes:
- the compound results in increased activation of cysteine-type endopeptidase activity involved in apoptotic process, in Prostate, PC-3 Cells (PMID 28951363)
- the compound results in increased cell death, in Cell Line, Tumor (PMID 21622138)
- [the compound results in decreased mitotic cell cycle] which results in decreased cell population proliferation, in Cell Line, Tumor (PMID 37346933)
- [the compound results in decreased ERK1 and ERK2 cascade] which results in decreased mitochondrial fission, in Cell Line, Tumor, Mitochondria (PMID 36256535)
- DAPK1 protein affects the reaction [the compound results in increased negative regulation of cell population proliferation], in Cell Line, Tumor (PMID 37346933)
- MIB1 protein inhibits the reaction [the compound results in increased negative regulation of cell population proliferation], in Cell Line, Tumor (PMID 37346933)
- [the compound co-treated with Temozolomide] results in increased negative regulation of cell population proliferation, in Cell Line, Tumor (PMID 37346933)
- the compound results in increased negative regulation of cell population proliferation, in Cell Line, Tumor (PMID 28849234, 36256535, 36725273)
- the compound results in increased negative regulation of cell population proliferation, in Prostate, PC-3 Cells (PMID 28951363)
- the compound results in increased negative regulation of DNA replication, in Cell Line, Tumor, Cell Nucleus (PMID 36725273)
- MAP2K1 protein inhibits the reaction [the compound results in increased negative regulation of mitochondrial fission], in Cell Line, Tumor, Mitochondria (PMID 36256535)
- the compound results in increased negative regulation of mitochondrial fission, in Cell Line, Tumor, Mitochondria (PMID 36256535)
- the compound results in increased negative regulation of mitotic cell cycle, in Cell Line, Tumor (PMID 21622138)
- the compound results in increased negative regulation of mitotic cell cycle phase transition, in Cell Line, Tumor (PMID 36256535, 36725273, 37346933)
- [the compound results in increased negative regulation of nitric oxide biosynthetic process] which results in decreased abundance of Nitric Oxide, in Cell Line, Tumor (PMID 28849234)
- the compound results in increased negative regulation of proteasomal ubiquitin-dependent protein catabolic process, in Cell Line, Tumor (PMID 21622138)
- DNM1L protein inhibits the reaction [the compound results in increased positive regulation of apoptotic process], in Cell Line, Tumor (PMID 36256535)
- MAP2K1 protein inhibits the reaction [the compound results in increased positive regulation of apoptotic process], in Cell Line, Tumor (PMID 36256535)
- MIB1 protein inhibits the reaction [the compound results in increased positive regulation of apoptotic process], in Cell Line, Tumor (PMID 37346933)
- [the compound co-treated with Temozolomide] results in increased positive regulation of apoptotic process, in Cell Line, Tumor (PMID 37346933)
- the compound results in increased positive regulation of apoptotic process, in Cell Line, Tumor (PMID 28849234, 36256535, 37346933)
- the compound results in increased positive regulation of apoptotic process, in Prostate, PC-3 Cells (PMID 28951363)
- the compound results in increased positive regulation of cysteine-type endopeptidase activity involved in apoptotic process, in Cell Line, Tumor (PMID 28849234)
- the compound inhibits the reaction [IL1B protein results in increased positive regulation of leukocyte cell-cell adhesion], in Neutrophils, Synoviocytes (PMID 11866874)
- the compound inhibits the reaction [TNF protein results in increased positive regulation of leukocyte cell-cell adhesion], in Neutrophils, Synoviocytes (PMID 11866874)
- [the compound results in increased positive regulation of reactive oxygen species biosynthetic process] which results in increased abundance of Reactive Oxygen Species, in Cell Line, Tumor (PMID 28849234)
- the compound affects regulation of mitochondrial membrane permeability, in Cell Line, Tumor, Mitochondria, Mitochondrial Membranes (PMID 36256535)

Compound: sanggenone C (MeSH C477157)
